Target: PARD3
Organism: Homo sapiens
Identifier: Q8TEW0
Protein name: Partitioning defective 3 homolog

Regulation collected from pathway and interaction resources:
1. PRKCI (Protein kinase C iota type) activates PARD3 [HINT, HPRD, IntAct, KEGG, PhosphoPoint, PhosphoSite, SPIKE, Wang, iPTMnet; PMID 12459187, 14676191, 27554858, 17145710]
2. PRKCZ (Protein kinase C zeta type) activates PARD3 [SIGNOR, TCRcuration, Wang, iPTMnet; PMID 12390250, 17353362, 23109003, 24152735]
3. CDC42 (Cell division control protein 42 homolog) activates PARD3 [HPRD, SPIKE, Wang; PMID 10934474, 16189514]
4. LIMK2 (LIM domain kinase 2) acts on PARD3 [HPRD, PhosphoPoint, SPIKE; PMID 16505165, 17053785]
5. MARK2 (Serine/threonine-protein kinase MARK2) activates PARD3 [HPRD, PhosphoSite, SIGNOR, iPTMnet, phosphoELM; PMID 14653998, 22883624]
6. NECTIN3 (Nectin-3) activates PARD3 [HPRD, KEGG, SPIKE, Wang; PMID 12515806, 16189514]
7. AURKA (Aurora kinase A) activates PARD3 [PhosphoSite, SIGNOR, dbPTM, iPTMnet; PMID 19812038]
8. LRRC4 (Leucine-rich repeat-containing protein 4) acts on PARD3 [Cellinker; PMID 25948265]
9. NECTIN1 (Nectin-1) activates PARD3 [HPRD, Wang; PMID 12515806]
10. PPP1CA (Serine/threonine-protein phosphatase PP1-alpha catalytic subunit) acts on PARD3 [DEPOD; PMID 18641122]
11. PRKCG (Protein kinase C gamma type) acts on PARD3 [HPRD, PhosphoPoint; PMID 14676191]
12. STK11 (Serine/threonine-protein kinase STK11) acts on PARD3 [HPRD, PhosphoPoint, SPIKE; PMID 14676191]
13. Signalling regulators without a cited paper, each acts on PARD3: AURKB [PhosphoSite, iPTMnet]; YES1 [iPTMnet]
14. Signalling regulators without a cited paper, each activates PARD3: CTSG, F2, GZMA, PLG, PRSS1, PRSS2, PRSS3 [CellChatDB, Wang]; NECTIN2, NECTIN4 [Wang]; PRR3 [KEGG]
15. FOXP3 (Forkhead box protein P3) regulates transcription of PARD3 [HTRIdb; PMID 20554955]
16. STAT6 (Signal transducer and activator of transcription 6) regulates transcription of PARD3 [PAZAR; PMID 21828071]
17. hsa-miR-483-3p targets the mRNA of PARD3 [miRTarBase; PMID 22101077]
18. Phosphorylation at Ser144 by MARK2 [HPRD, PhosphoSite, phosphoELM]
19. Phosphorylation at Ser827 by PRKCZ [SIGNOR; PMID 12390250]; PRKCI [PhosphoSite]
20. Phosphorylation at Ser873 by MARK2 [HPRD, PhosphoSite, SIGNOR, phosphoELM; PMID 22883624]
21. Phosphorylation at Ser962 by AURKA [PhosphoSite, SIGNOR, dbPTM; PMID 19812038]; AURKB [PhosphoSite]
22. Binding partners, no direction known: CDH5 [DOMINO, InnateDB, SPIKE; PMID 17057644]; CTNNB1 [Lit-BM-17, SPIKE; PMID 17057644, 25241761]; NCOR2 [Cui2007, Wang]; PARD6A [HINT, HPRD, IntAct, KEGG, Lit-BM-17, SPIKE; PMID 11257119, 14676191, 17057644, 26496610, 12459187, 22883624, 16189514]; PARD6B [HINT, HPRD, InnateDB, IntAct, SPIKE; PMID 14676191, 26496610, 33961781, 12459187, 12725730, 15782111, 17145710]; PLCB3 [DOMINO, HPRD, SPIKE; PMID 15782111]; PNMA1 [HPRD, SPIKE; PMID 14676191, 17145710]; SMAD2 [Cui2007, HPRD, NetPath, SPIKE, Wang; PMID 12650946]; SMAD3 [Cui2007, HPRD, NetPath, SPIKE, Wang; PMID 12650946]; SMAD4 [Cui2007, HPRD, NetPath, SPIKE, Wang; PMID 12650946]; SMAD7 [Cui2007, HPRD, NetPath, SPIKE, Wang; PMID 12650946]; TIAM2 [HPRD, Wang; PMID 15723051]; YWHAB [DOMINO, HINT, HPRD, IntAct, SPIKE; PMID 15324660, 17353931, 24255178, 33961781, 35271311, 36931259, 14676191, 17145710]; YWHAG [HINT, HPRD, IntAct, SPIKE; PMID 17353931, 33961781, 35271311, 36931259, 15324660, 17145710]; YWHAH [HINT, HPRD, IntAct, SPIKE; PMID 14676191, 33961781, 35271311, 36931259, 17145710]; YWHAZ [HINT, HPRD, IntAct, SPIKE; PMID 14676191, 15161933, 33961781, 35271311, 36931259, 17145710]

Intercellular roles and location: adhesion, cell adhesion, intracellular, plasma membrane, receptor, tight junction
NetPath pathways: Epidermal growth factor receptor (EGFR); T Cell Receptor (TCR); Transforming growth factor beta (TGF-beta) receptor
SignaLink pathways: T-cell receptor